tris(1,10-phenanthroline)chromium(III) chloride
Homo sapiens, Comparative Toxicogenomics Database, MeSH C495433

Tris(1,10-phenanthroline)chromium(III) chloride results in increased activity of protein:
- CASP3 (PMID 15124906)
- MT3 (PMID 20043934)

Tris(1,10-phenanthroline)chromium(III) chloride results in increased expression of mRNA:
- MT3 (PMID 20043934)

Interactions in context:
- AG 1879 inhibits the reaction [tris(1,10-phenanthroline)chromium(III) chloride results in increased activity of CASP3 protein] (PMID 15124906)
- tris(1,10-phenanthroline)chromium(III) chloride inhibits the reaction [Zinc results in increased expression of MT1A mRNA] (PMID 20043934)
- tris(1,10-phenanthroline)chromium(III) chloride inhibits the reaction [Zinc results in increased expression of MT1B mRNA] (PMID 20043934)
- Zinc inhibits the reaction [tris(1,10-phenanthroline)chromium(III) chloride results in increased activity of MT3 protein] (PMID 20043934)
- Zinc inhibits the reaction [tris(1,10-phenanthroline)chromium(III) chloride results in increased expression of MT3 mRNA] (PMID 20043934)
